Diabetic cardiomyopathy: signaling defects and therapeutic approaches
Diabetic cardiomyopathy: signaling defects and therapeutic approaches. Joseph S Dobrin, et al. Expert Rev Cardiovasc Ther. ;8(3):373-391. PMC5137585, F2

After insulin binds to its receptor IR, the receptor phosphorylates and activates IRS-1. Akt is activated by PI3K/PDK-1 and, in turn, activates several metabolic pathways, including GLUT4 translocation. Following chronic insulin stimulation, mTOR, through the activation of p70S6K (S6K), inhibits PI3K signaling by promoting reduction in IRS-1 stability and transcription, leading to its de-association from PI3K (negative-feedback regulation). In addition, S6K can phosphorylate IRS-1 on multiple inhibitory sites, promoting its degradation.aPKC: Atypical protein kinase C; GLUT4: Glucose transporter-4; IR: Insulin receptor; PDK-1: Phosphoinositide-dependent protein kinase 1; PIP2: Phosphatidylinositol 4,5-bisphosphate; PIP3: Phosphatidylinositol 3,4,5-triphosphate.

Text mining of the figure suggests these Homo sapiens genes: PTEN, PDK1, IRS1, IRS2, MTOR
